(S)-1-phenylethanol dehydrogenase
KEGG ortholog K14746
Symbol: ped
EC: 1.1.1.311

## Reactions catalysed
(S)-1-Phenylethanol + NAD+ <=> Acetophenone + NADH + H+ (R05352)

## Pathways
Ethylbenzene degradation (map00642)
Microbial metabolism in diverse environments (map01120)
Degradation of aromatic compounds (map01220)

## Functional classification
Enzymes > 1. Oxidoreductases > 1.1  Acting on the CH-OH group of donors > 1.1.1  With NAD+ or NADP+ as acceptor > 1.1.1.311  (S)-1-phenylethanol dehydrogenase

## Cross-references
GO: 0018449

## References
Kniemeyer O and Heider J. (S)-1-phenylethanol dehydrogenase of Azoarcus sp. strain EbN1, an enzyme of anaerobic ethylbenzene catabolism. Arch Microbiol 176:129-35 (2001) doi:10.1007/s002030100303
Wohlbrand L et al. Anaerobic degradation of p-ethylphenol by "Aromatoleum aromaticum" strain EbN1: pathway, regulation, and involved proteins. J Bacteriol 190:5699-709 (2008) doi:10.1128/JB.00409-08
